MetaCyc pathway: homoglutathione biosynthesis

2 reactions in ModelSEED biochemistry, ordered through shared intermediates.

1. rxn00646 | L-glutamate:L-cysteine gamma-ligase (ADP-forming) | ATP + L-Glutamate + L-Cysteine => ADP + Phosphate + H+ + gamma-Glutamylcysteine | EC 6.3.2.2
2. rxn01979 | gamma-L-Glutamyl-L-cysteine:beta-alanine ligase (ADP-forming) | ATP + beta-Alanine + gamma-Glutamylcysteine <=> ADP + Phosphate + H+ + gamma-L-Glutamyl-L-cysteinyl-beta-alanine | EC 6.3.2.23

Classes: Reductant Biosynthesis; Cofactor, Prosthetic Group, Electron Carrier, and Vitamin Biosynthesis